Trim33 (MGI:MGI:2137357)
Organism: Mus musculus
Type: Gene Ontology causal activity model

Other statements:
- Trim33 (located in nucleus) [PMID 15314655]